Disease: Ectodermal dysplasia/skin fragility syndrome
KEGG disease H00644
Category: Congenital malformation

Ectodermal dysplasia/skin fragility syndrome (EDSFS) is a very rare genodermatosis that develops skin fragility with tearing and blisters and congenital ectodermal dysplasia. Progressive keratosis of the palms and soles is always seen in the patients. This condition is caused by mutations in PKP1, a desmosomal plaque-associated protein.

## Genes
* PKP1 (plakophilin 1)

## Pathways
* Cornified envelope formation (hsa04382)
* Cadherin signaling (hsa04519)

## Networks
* Cornified envelope formation (nt06545)
* Cadherin signaling (nt06549)

## Classification
* Human diseases in ICD-11 classification > 14 Diseases of the skin > Genetic or developmental disorders affecting the skin > Genetically-determined epidermolysis bullosa > EC30  Epidermolysis bullosa simplex
* Pathway-based classification of diseases > Cellular processes > nt06549  Cadherin signaling
* Pathway-based classification of diseases > Cellular processes > nt06545  Cornified envelope formation

## Cross-references
* ICD-11: EC30
* MeSH: C536183
* OMIM: 604536

## References
* Priolo M. Ectodermal dysplasias: an overview and update of clinical and molecular-functional mechanisms. Am J Med Genet A 149A:2003-13 (2009) doi:10.1002/ajmg.a.32804
* McGrath JA et al. Mutations in the plakophilin 1 gene result in ectodermal dysplasia/skin fragility syndrome. Nat Genet 17:240-4 (1997) PMID:9326952
* Ersoy-Evans S et al. Ectodermal dysplasia-skin fragility syndrome resulting from a new homozygous mutation, 888delC, in the desmosomal protein plakophilin 1. J Am Acad Dermatol 55:157-61 (2006) doi:10.1016/j.jaad.2005.10.002
